Category: Amniotic fluids
Organism: Homo sapiens
Source: UniProt tissue, tissue

Members (3):
1. ENPP2, KLK6, SERPINA5